Reaction: ATP:4-methyl-5-(2-hydroxyethyl)thiazole 2-phosphotransferase
KEGG reaction R04448

[Equation]
ATP + 5-(2-Hydroxyethyl)-4-methylthiazole <=> ADP + 4-Methyl-5-(2-phosphooxyethyl)thiazole

[Compounds]
  ATP (C00002, C10H16N5O13P3)
  ADP (C00008, C10H15N5O10P2)
  5-(2-Hydroxyethyl)-4-methylthiazole (C04294, C6H9NOS)
  4-Methyl-5-(2-phosphooxyethyl)thiazole (C04327, C6H10NO4PS)

[Substrate-product pairs]
  ATP / ADP (RC00002)
  5-(2-Hydroxyethyl)-4-methylthiazole / 4-Methyl-5-(2-phosphooxyethyl)thiazole (RC00017)

[Pathways]
  Thiamine metabolism (map00730)
  Metabolic pathways (map01100)
  Biosynthesis of cofactors (map01240)

[Modules]
  Thiamine salvage pathway, HMP/HET => TMP (M00899)

[Enzymes]
  hydroxyethylthiazole kinase (EC 2.7.1.50)

[Orthologs]
  hydroxyethylthiazole kinase (thiM, K00878): Arabidopsis AT3G24030; E. coli thiM
  thiamine-phosphate diphosphorylase / hydroxyethylthiazole kinase (THI6, K14154): budding yeast THI6

[Cross-references]
  RHEA: 24215
